Pathway figure: Model for the role of ErbB4 in synapse maturation and neurite morphology
Paper: ErbB4-Neuregulin Signaling Modulates Synapse Development and Dendritic Arborization through Distinct Mechanisms. Daria Krivosheya, et al. J Biol Chem. 2008 Nov 21;283(47):32944-32956. PMC5395083, F10
Text mining of the figure suggests these Mus musculus genes: Erbb4, tk, Nrg1

Caption: Model for the role of ErbB4 in synapse maturation and neurite morphology. A, postsynaptic ErbB4 expression modulates the maturation of presynaptic compartments through a mechanism that is dependent upon the extracellular domain of ErbB4. Two possible ways by which ErbB4 may regulate presynaptic maturation are illustrated 1) by binding directly to NRG1 type I/II in the presynaptic compartment and 2) through direct interaction with protein X, possibly through PDZ-dependent interactions, which recruits postsynaptic protein Y, which in turn directly binds unknown presynaptic protein Z. B, binding of soluble NRG1 (sNRG1) to ErbB4 activates the ErbB4 receptor tyrosine kinase (TK), activating the PI3K pathway and inducing cytoskeleton reorganization and dendrite arborization.
